Caption: JAK-STAT signaling pathway and its interaction with viral proteins. The auto- and paracrine actions of IFNs lead to activation of JAK-STAT pathway and terminate into the formation of ISGF3. This transcription factor will initiate the transcription of hundred of interferon stimulated genes (ISGs) containing interferon stimulated response element (ISRE). IAV proteins and IAV-induced cellular proteins such as SOCS act as negative regulators of JAK-STAT signaling pathway
Paper: Induction of innate immunity and its perturbation by influenza viruses. Mohsan Ullah Goraya, et al. Protein Cell. 2015 Oct;6(10):712-721. PMC4598321, F2
Pathway figure: JAK-STAT signaling pathway and its interaction with viral proteins
